Complex: CRL3 E3 ubiquitin ligase complex, KLHL12 variant
Organism: Homo sapiens
Complex Portal accession: CPX-8089
Also called: CRL3-KLHL12 complex; BCR E3 ubiquitin ligase complex, KLHL12 variant
Assembly: Heterohexamer

E3 ubiquitin ligase which catalyzes the transfer of ubiquitin from an E2 enzyme to a substrate bound to a substrate receptor by promoting the formation of an isopeptide bond between the Ub carboxy-terminus and specific lysine side chains on the substrate. RL3-KLHL12 target proteins include the transport protein SEC31 (O94979/Q9NQW1) resulting in enlarged COPII (CPX-2360) vesicles which can accommodate procollagen molecules and thus enabling collagen secretion.

Properties: The cullin protein (CUL3) acts as an assembly factor that provides a scaffold for assembly of a RING box-domain protein (RBX1) and a BTB (Bric-a-brac, Tramtrack, and Broad) domain-containing proteins as substrate receptor. The BTB adaptor domain dimerizes and recruits two CUL3 subunits into the CRL3 complex via an 8 amino acid N-terminal extension sequence of CUL3 which enables binding to the 3-box, a two-helix extension of the BTB domain, in a hydrophobic groove centrally located between the BTB and BACK domains of the adaptor. The BTB-containing proteins typically host a second protein-protein interaction domain, so that a single subunit functions as both adaptor and substrate-recognition module.

Gene Ontology: Cul3-RING ubiquitin ligase complex (GO:0031463); ubiquitin protein ligase activity (GO:0061630); proteasome-mediated ubiquitin-dependent protein catabolic process (GO:0043161); ubiquitin binding (GO:0043130)

Components:
RBX1 (E3 ubiquitin-protein ligase RBX1, UniProt P62877), 2 copies
CUL3 (Cullin-3, UniProt Q13618), 2 copies
KLHL12 (Kelch-like protein 12, UniProt Q53G59), 2 copies

EC: 2.3.2.32
Reactome: R-HSA-976101
Evidence: biological system reconstruction evidence based on inference from background scientific knowledge used in manual assertion (ECO:0005547)
References: PMID 35580799, PMID 24959344, PMID 36652337, PMID 29249570